Cell division regulation by the EphA2–Ephexin4–RhoG signaling pathway
Phosphorylation of Ephexin4 at Ser-41 contributes to chromosome alignment via RhoG activation in cell division. Ryuji Yasutake, et al. J Biol Chem. 2025 Jan;301(1). PMC11758948, F9

Model of cell division regulation by the EphA2–Ephexin4–RhoG signaling pathway. EphA2 and Ephexin4 are phosphorylated downstream of CDK1, and their interaction promotes localization of RhoG-GTP to the plasma membrane. Phosphorylated Ephexin4 at S41 activates RhoG, which promotes M-phase progression through chromosome alignment (blue line). Inhibition of Ephexin4 phosphorylation leads to misalignment of chromosomes, resulting in delay in M-phase progression via SAC activation (red line)

Possible Homo sapiens genes, matched automatically to the figure's text: EPHA2, CDK1, RHOG
